Trisodium citrate dihydrate (cpd30796) in ModelSEED biochemistry

Formed in:
- Trisodium citrate dihydrate [inside] <=> Trisodium citrate dihydrate [outside] (rxn39192)